ModelSEED biochemistry: compounds

Tiopronin (cpd19128): formula C5H8NO3S, charge -1, mass 163.0; SMILES CC(S)C(=O)NCC(=O)[O-]; InChIKey YTGJWQPHMWSCST-UHFFFAOYSA-M; KEGG C12876
Calcium glycerophosphate (cpd19129): formula C3H7CaO6P, charge 0; SMILES O=P([O-])([O-])OC(CO)CO.[Ca+2]; InChIKey UHHRFSOMMCWGSO-UHFFFAOYSA-L; synonyms Calcium beta-glycerophosphate; KEGG C12935
Dexamethazone metasulfobenzoate sodium (cpd19130): formula C29H32FNaO9S, charge 0; SMILES C[C@@H]1C[C@H]2[C@@H]3CC=C4CC(=O)C=C[C@]4(C)[C@@]3(F)[C@@H](O)C[C@]2(C)[C@@]1(O)C(=O)COC(=O)c1cccc(S(=O)(=O)[O-])c1.[Na+]; InChIKey WEDKKRAVVZTZRR-RDWMNNCQSA-M; synonyms Dexamethasone metasulfobenzoate sodium; KEGG C12961
Bronopol (cpd19131): formula C3H6BrNO4, charge 0, mass 200.0; SMILES O=[N+]([O-])C(Br)(CO)CO; InChIKey LVDKZNITIUWNER-UHFFFAOYSA-N; KEGG C13034
alpha-Tocopherol acetate (cpd19132): formula C31H52O3, charge 0, mass 472.0; SMILES CC(=O)Oc1c(C)c(C)c2c(c1C)CC[C@@](C)(CCC[C@H](C)CCC[C@H](C)CCCC(C)C)O2; InChIKey ZAKOWWREFLAJOT-CEFNRUSXSA-N; synonyms Tocopherol acetate; KEGG C13202
Sulpyrine (cpd19133): formula C13H18N3NaO5S, charge 0; SMILES Cc1c(N(C)CS(=O)(=O)[O-])c(=O)n(-c2ccccc2)n1C.O.[Na+]; InChIKey UNZIDPIPYUMVPA-UHFFFAOYSA-M; synonyms Dipyrone; Dipyrone monohydrate; KEGG C13229
Antipyrine (cpd19134): formula C11H12N2O, charge 0, mass 188.0; SMILES Cc1cc(=O)n(-c2ccccc2)n1C; InChIKey VEQOALNAAJBPNY-UHFFFAOYSA-N; synonyms 1,2-Dihydro-1,5-dimethyl-2-phenyl-3H-pyrazol-3-one; 1,5-dimethyl-2-phenyl-1,2-dihydro-3H-pyrazol-3-one; 2,3-Dimethyl-1-phenyl-5-pyrazolone; Phenazone; fenazona; phenazone; phenazonum; KEGG C13244; MetaCyc CPD-25137
Sodium citrate (cpd19135): formula C6H9Na3O9, charge 0; SMILES O.O.O=C([O-])CC(O)(CC(=O)[O-])C(=O)[O-].[Na+].[Na+].[Na+]; InChIKey NLJMYIDDQXHKNR-UHFFFAOYSA-K; KEGG C13249
Buserelin acetate (cpd19137): formula C62H90N16O15, charge 0; SMILES CC(=O)[O-].CCNC(=O)[C@@H]1CCCN1C(=O)[C@H](CCCNC(N)=[NH2+])NC(=O)[C@H](CC(C)C)NC(=O)[C@@H](COC(C)(C)C)NC(=O)[C@H](Cc1ccc(O)cc1)NC(=O)[C@H](CO)NC(=O)[C@H](Cc1c[nH]c2ccccc12)NC(=O)[C@H](Cc1cnc[nH]1)NC(=O)[C@@H]1CCC(=O)N1; InChIKey PYMDEDHDQYLBRT-DRIHCAFSSA-N; KEGG C13301
Pitavastatin (cpd19138): formula C25H23FNO4, charge -1, mass 421.0; SMILES O=C([O-])C[C@H](O)C[C@H](O)/C=C/c1c(C2CC2)nc2ccccc2c1-c1ccc(F)cc1; InChIKey VGYFMXBACGZSIL-MCBHFWOFSA-M; synonyms (3R,5S,E)-7-(2-cyclopropyl-4-(4-fluorophenyl)quinolin-3-yl)-3,5-dihydroxyhept-6-enoate; KEGG C13334
Ethyl icosapentate (cpd19139): formula C22H34O2, charge 0, mass 330.0; SMILES CC/C=C/C/C=C\C/C=C\C/C=C\C/C=C\CCCC(=O)OCC; InChIKey SSQPWTVBQMWLSZ-XAJGXLQPSA-N; synonyms Eicosapentaenoic acid, ethyl ester; KEGG C13364
Iodoform (cpd19140): formula CHI3, charge 0, mass 394.0; SMILES IC(I)I; InChIKey OKJPEAGHQZHRQV-UHFFFAOYSA-N; KEGG C13383
Titanium dioxide (cpd19141): formula O2Ti, charge 0; synonyms Titania; KEGG C13409
Transfluthrin (cpd19142): formula C15H12Cl2F4O2, charge 0, mass 370.0; SMILES CC1(C)[C@H](C=C(Cl)Cl)[C@H]1C(=O)OCc1c(F)c(F)cc(F)c1F; InChIKey DDVNRFNDOPPVQJ-HQJQHLMTSA-N; synonyms (2,3,5,6-Tetrafluorophenyl)methyl(1R,3S)-3-(2,2-dichloroethenyl)-2,2-dimethylcyclopropanecarboxylate; KEGG C13410
Estradiol benzoate (cpd19143): formula C25H28O3, charge 0, mass 376.0; SMILES C[C@]12CC[C@@H]3c4ccc(OC(=O)c5ccccc5)cc4CC[C@H]3[C@@H]1CC[C@@H]2O; InChIKey UYIFTLBWAOGQBI-BZDYCCQFSA-N; synonyms 17-beta-Estradiol 3-benzoate; KEGG C13444
Tannic acid (cpd19144): formula C76H51O46, charge -1, mass 1700.0; SMILES O=C(OCC1OC(OC(=O)c2cc(O)c(O)c(OC(=O)c3cc(O)c([O-])c(O)c3)c2)C(OC(=O)c2cc(O)c(O)c(OC(=O)c3cc(O)c(O)c(O)c3)c2)C(OC(=O)c2cc(O)c(O)c(OC(=O)c3cc(O)c(O)c(O)c3)c2)C1OC(=O)c1cc(O)c(O)c(OC(=O)c2cc(O)c(O)c(O)c2)c1)c1cc(O)c(O)c(OC(=O)c2cc(O)c(O)c(O)c2)c1; InChIKey LRBQNJMCXXYXIU-UHFFFAOYSA-M; KEGG C13452
Metofluthrin (cpd19145): formula C18H20F4O3, charge 0, mass 360.0; SMILES C/C=C/C1C(C(=O)OCc2c(F)c(F)c(COC)c(F)c2F)C1(C)C; InChIKey KVIZNNVXXNFLMU-AATRIKPKSA-N; KEGG C13487
Mosapride citrate hydrate (cpd19146): formula C27H34ClFN3O12, charge -3; SMILES CCOc1cc(N)c(Cl)cc1C(=O)NCC1CN(Cc2ccc(F)cc2)CCO1.O.O.O=C([O-])CC(O)(CC(=O)[O-])C(=O)[O-]; InChIKey KVKIQHMTGSGTFO-UHFFFAOYSA-K; synonyms AS 4370; KEGG C13494
Potassium nitrate (cpd19147): formula KNO3, charge 0; SMILES O=[N+]([O-])[O-].[K+]; InChIKey FGIUAXJPYTZDNR-UHFFFAOYSA-N; KEGG C13557
Arsenous oxide (cpd19149): formula H2AsO3, charge -1; SMILES [O-][As](O)O; InChIKey AQLMHYSWFMLWBS-UHFFFAOYSA-N; synonyms Arsenic trioxide; Arsenite; As(OH)3; CPD0-2040; H2AsO3(-); H3AsO3; HAsO32-; TRIHYDROXYARSENITE(III); KEGG C06697, C13619; MetaCyc CPD-24318, CPD-24319, CPD-763; ChEBI 29242; BiGG aso3; obsolete
dl-Methylephedrine hydrochloride (cpd19152): formula C11H18ClNO, charge 0; SMILES CC(C(O)c1ccccc1)[NH+](C)C.[Cl-]; InChIKey NTCYWJCEOILKNG-UHFFFAOYSA-N; KEGG C13639
Piperazine citrate (cpd19153): formula C24H43N6O14, charge -3; SMILES C1C[NH2+]CCN1.C1C[NH2+]CCN1.C1C[NH2+]CCN1.O=C([O-])CC(O)(CC(=O)[O-])C(=O)[O-].O=C([O-])CC(O)(CC(=O)[O-])C(=O)[O-]; InChIKey JDDHUROHDHPVIO-UHFFFAOYSA-K; KEGG C13660
Clofibric acid (cpd19154): formula C10H10ClO3, charge -1, mass 214.0; SMILES CC(C)(Oc1ccc(Cl)cc1)C(=O)[O-]; InChIKey TXCGAZHTZHNUAI-UHFFFAOYSA-M; KEGG C13700
Iron dextran (cpd19155): synonyms Iron dextran complex; KEGG C13774
Piperazine adipate (cpd19156): formula C10H19N2O4, charge -1; SMILES C1C[NH2+]CCN1.O=C([O-])CCCCC(=O)[O-]; InChIKey BVEGEKOBSPXUJS-UHFFFAOYSA-M; KEGG C13811
Vincristine sulfate (cpd19157): formula C46H58N4O14S, charge 0; SMILES CC[C@]1(O)C[C@H]2C[NH+](CCc3c([nH]c4ccccc34)[C@@](C(=O)OC)(c3cc4c(cc3OC)N(C=O)[C@H]3[C@@](O)(C(=O)OC)[C@H](OC(C)=O)[C@]5(CC)C=CC[NH+]6CC[C@]43[C@@H]65)C2)C1.O=S(=O)([O-])[O-]; InChIKey AQTQHPDCURKLKT-JKDPCDLQSA-N; KEGG C13974
Sodium iodide (cpd19158): formula INa, charge 0; SMILES [I-].[Na+]; InChIKey FVAUCKIRQBBSSJ-UHFFFAOYSA-M; KEGG C14042
Glycyrrhizinate dipotassium (cpd19159): formula C42H59K2O16, charge -1; SMILES CC1(C)[C@@H](O[C@H]2O[C@H](C(=O)[O-])[C@@H](O)[C@H](O)[C@H]2O[C@@H]2O[C@H](C(=O)[O-])[C@@H](O)[C@H](O)[C@H]2O)CC[C@]2(C)[C@H]3C(=O)C=C4[C@@H]5C[C@@](C)(C(=O)[O-])CC[C@]5(C)CC[C@@]4(C)[C@]3(C)CC[C@@H]12.[K+].[K+]; InChIKey BIVBRWYINDPWKA-VLQRKCJKSA-K; synonyms Dipotassium (3beta,20beta)-20-carboxy-11-oxo-30-norlean-12-en-3-yl-2-O-beta-D-gucopyranuronosyl-alpha-D-glucopyranosiduronate; Dipotassium glycyrrhizate; KEGG C14049
4'-Hydroxychalcone (cpd19160): formula C15H12O2, charge 0, mass 224.0; SMILES O=C(/C=C/c1ccccc1)c1ccc(O)cc1; InChIKey UAHGNXFYLAJDIN-IZZDOVSWSA-N; KEGG C14232
4-Hydroxy-2,3,3',4',5-pentachlorobiphenyl (cpd19161): formula C12H4Cl5O, charge -1, mass 340.0; SMILES [O-]c1c(Cl)cc(-c2ccc(Cl)c(Cl)c2)c(Cl)c1Cl; InChIKey WGNCTWHUJUDFCH-UHFFFAOYSA-M; synonyms 2,3,3',4',5-Pentachloro-4-biphenylol; KEGG C14381
2',3,3',4',5-Pentachloro-4-biphenylol (cpd19163): formula C12H4Cl5O, charge -1, mass 340.0; SMILES [O-]c1c(Cl)cc(-c2ccc(Cl)c(Cl)c2Cl)cc1Cl; InChIKey YICLFMBHTHJFHZ-UHFFFAOYSA-M; KEGG C14729
(-)-Methallenestrilphenol (cpd19164): formula C17H19O3, charge -1, mass 272.0; SMILES CC[C@@H](c1ccc2cc(O)ccc2c1)C(C)(C)C(=O)[O-]; InChIKey OKLBSPJQRWHBMY-HNNXBMFYSA-M; synonyms (-)-3-(6-Hydroxy-2-naphthyl)-2,2-dimethylpentanoic acid; (-)-beta-Ethyl-6-hydroxy-alpha,alpha-dimethyl-2-naphthalenepropanoic acid; KEGG C15153
2'-Chloro-4-biphenylol (cpd19165): formula C12H9ClO, charge 0, mass 204.0; SMILES Oc1ccc(-c2ccccc2Cl)cc1; InChIKey WNVDNJPDZNUWLK-UHFFFAOYSA-N; KEGG C15202
D-threo-Aldono-1,5-lactone (cpd19183): formula C5H7O5R, charge 0; SMILES *C1OC(=O)[C@@H](O)[C@H](O)C1O; synonyms (2S,3R)-Aldono-1,5-lactone; a D-threo-aldono-1,5-lactone; KEGG C16581; ChEBI 28991; reaction: NAD + D-threo-Aldose <=> NADH + H+ + D-threo-Aldono-1,5-lactone (rxn39791)
N-Hydroxyarylamine (cpd19186): KEGG C16685; reaction: Acetyl-CoA + N-Hydroxyarylamine <=> CoA + N-Acetoxyarylamine (rxn39896)
poly-cis-Polyprenyl diphosphate longer by one C5 unit (cpd19188): formula C15H26O7P2, charge -2; KEGG C16689; reaction: Isopentenyldiphosphate + poly-cis-Polyprenyl diphosphate <=> PPi + poly-cis-Polyprenyl diphosphate longer by one C5 unit (rxn39898)
Vitamin K epoxide (cpd19189): formula C11H7O3R, charge 0; SMILES *C12OC1(C)C(=O)c1ccccc1C2=O; KEGG C16711; reaction: H2O + Oxidized dithiothreitol + Vitamin K <=> Dithiothreitol + Vitamin K epoxide (rxn39412)
Limonoate D-ring-lactone (cpd19190): formula C26H31O9, charge -1, mass 488.0; SMILES CC1(C)O[C@@H](CC(=O)[O-])[C@]2(CO)[C@H]3CC[C@@]4(C)[C@H](c5ccoc5)OC(=O)[C@H]5O[C@]54[C@]3(C)C(=O)C[C@@H]12; InChIKey HFNBWQLGRFZSQW-MSGMIQHVSA-M; KEGG C16717; reaction: H2O + Limonoate D-ring-lactone <=> H+ + Limonoate (rxn39411)
C16722 (cpd19192): formula H3NR, charge 1; SMILES *[NH3+]; KEGG C16722; reaction: Agaritine + C16722 <=> H+ + gamma-L-Glutamyl-acceptor + 4-Hydroxymethylphenylhydrazine (rxn39408)
Thiol-containing reductant (cpd19193): formula HRS, charge 0; SMILES *S; synonyms R'-SH; KEGG C16736; reaction: ROOH + 2 Thiol-containing reductant <=> H2O + Alcohol + R-S-S-R (rxn39796)
Procollagen L-lysine (cpd19195): formula C7H14N3O2R2, charge 1; SMILES *NC(=O)[C@H](CCCC[NH3+])NC(*)=O; KEGG C16740
L-Hydroxylysine (cpd19196): formula C6H15N2O3, charge 1, mass 162.0; SMILES [NH3+]C[C@H](O)CC[C@H]([NH3+])C(=O)[O-]; InChIKey YSMODUONRAFBET-UHNVWZDZSA-O; synonyms (2S,5R)-2,6-diamino-5-hydroxyhexanoate; (2S,5R)-5-hydroxylysine; (2S,5R)-2,6-diazaniumyl-5-hydroxyhexanoate; (5R)-5-Hydroxy-L-lysine; (5R)-5-hydroxy-L-lysine; 2,6-diazaniumyl-2,3,4,6-tetradeoxy-L-erythro-hexonate; 5-Hydroxy-L-lysine; erythro-5-hydroxy-L-lysine; KEGG C16741; MetaCyc CPD-14226; ChEBI 58357; reaction: GTP + L-Hydroxylysine <=> GDP + H+ + 5-Phosphonooxy-L-lysine (rxn39395)
D-Aldonolactone (cpd19197): KEGG C16830; reaction: NAD + D-Aldose <=> NADH + H+ + D-Aldonolactone (rxn39368)
L-2-Methyltryptophan (cpd19198): formula C12H14N2O2, charge 0, mass 218.0; SMILES Cc1[nH]c2ccccc2c1C[C@H]([NH3+])C(=O)[O-]; InChIKey BXJSOEWOQDVGJW-JTQLQIEISA-N; synonyms (2S)-2-azaniumyl-3-(2-methyl-1H-indol-3-yl)propanoate; 2-Methyl-L-tryptophan; 2-methyl-L-tryptophan; 2-methyltryptophan zwitterion; KEGG C16831; MetaCyc CPD-392; ChEBI 85908; reaction: S-Adenosyl-L-methionine + L-Tryptophan <=> S-Adenosyl-homocysteine + H+ + L-2-Methyltryptophan (rxn15744)
Palytoxin (cpd19199): formula C129H224N3O54, charge 1, mass 2677.0; SMILES C=C(/C=C\C[C@@H](O)[C@@H](O)[C@H](O)C/C=C/C=C\[C@@H](O)C[C@@H]1O[C@H](C[C@@H](O)[C@H](O)C[C@H]2O[C@H]([C@H](O)[C@H](O)CC[C@H](O)/C=C/[C@H](C)[C@@H](O)C[C@]3(O)O[C@H](C[C@@H](O)CCCCCCC[C@@]45C[C@@H](C)C[C@@](C)(O4)[C@@H](C[C@@H](C)CCCCC[C@@H](O)[C@H](O)[C@H](O)[C@@H](O)[C@H](O)[C@H]4O[C@H](C[C@H](O)[C@H](O)/C(C)=C/[C@H](O)C[C@@H](C)[C@H](O)C(=O)N/C=C/C(=O)NCCCO)[C@H](O)[C@@H](O)[C@@H]4O)O5)[C@H](O)[C@@H](O)[C@H]3O)C[C@@H](O)[C@@H]2O)[C@@H](O)[C@H](O)[C@H]1O)CC[C@H](O)[C@@H](O)[C@H](O)[C@H](C)C[C@H]1O[C@H](/C=C\[C@@H](O)[C@H](O)C[C@@H]2C[C@@H]3C[C@H](O2)[C@@H](CC[C@H]2O[C@H](C[NH3+])C[C@H]2O)O3)[C@@H](O)[C@H](O)[C@H]1O; InChIKey CWODDUGJZSCNGB-HQNRRURTSA-O; KEGG C16851
Maitotoxin (cpd19200): formula C164H256Na2O68S2, charge 0; SMILES C=CC[C@H](C)[C@H](C)C[C@@H](O)[C@H](O)[C@@H]1CC[C@@]2(C)O[C@@]3(C)C[C@@]4(C)O[C@H]5/C=C\C[C@H]6O[C@H]7C[C@H]8O[C@H]9C[C@@]%10(C)O[C@@](C)([C@@H]%11CO[C@H]%12C[C@@]%13(C)C[C@H]%14O[C@@]%15(C)C[C@H]%16O[C@@]%17(C)C[C@@H](O)[C@H]([C@@H]%18O[C@H]%19[C@H](O)[C@@H](O)[C@H](C[C@H](O)C[C@@H](O)[C@@H]%20O[C@H]%21[C@H](O)[C@@H](O)[C@H]([C@@H]%22O[C@@H]%23[C@H](O)[C@H]%24O[C@H]%25C[C@H]%26O[C@@H](C[C@H](O)[C@@H](O)[C@H]%27O[C@H]%28[C@H](O)[C@H]%29O[C@H]%30C[C@H]%31O[C@H]%32[C@@H](O)[C@@H](O)[C@H]([C@H](C)C[C@H](C)[C@H](O)C[C@H](OS(=O)(=O)[O-])[C@H](O)[C@H](C)C[C@@H](O)C(=C)/C(C)=C/CO)O[C@@H]%32[C@H](O)C[C@]%31(C)O[C@@H]%30C[C@]%29(C)O[C@@H]%28C[C@H]%27O)[C@H](OS(=O)(=O)[O-])[C@H](O)[C@@H]%26O[C@@H]%25C[C@@H]%24O[C@H]%23[C@H](O)[C@H]%22O)O[C@H]%21C[C@H]%20O)O[C@H]%19C[C@H]%18O)O[C@@H]%17[C@H](O)[C@]%16(C)O[C@@H]%15CC[C@]%14(C)O[C@@H]%13O[C@@H]%12C%11)[C@H](O)C[C@@H]%10O[C@]9(C)CC[C@]8(C)O[C@]7(C)C[C@@H]6O[C@@H]5C[C@@H]4O[C@@H]3C[C@@H]2O1.[Na+].[Na+]; InChIKey BVMASTKAHOZWBT-SUFRPWKKSA-L; KEGG C16854